Imam2013 - Metabolic network in Rhodobacter sphaeroides (iRsp1140) (BioModels MODEL1304240000): Folate biosynthesis
Organism: Cereibacter sphaeroides
20 reactions and 12 genes.

1. aminodeoxychorismate synthase (RXN0334)
   Chorismate + L-Glutamine <=> 4-Amino-4-deoxychorismate + L-Glutamate  (cytosol)
   Genes: RSP_0817

2. RXN0331
   ATP + 10-Formyltetrahydrofolate + L-Glutamate <=> ADP + Orthophosphate + 10-FormyltetrahydrofolylL-glutamate + H  (cytosol)
   Genes: RSP_0930

3. folylpolyglutamate synthetase (RXN0332)
   ATP + Dihydropteroate + L-Glutamate <=> ADP + Orthophosphate + Dihydrofolate + H  (cytosol)
   Genes: RSP_0930

4. dihydrofolate reductase (RXN0328)
   Tetrahydrofolate + NADP <=> Dihydrofolate + NADPH + H  (cytosol)
   Genes: RSP_0389

5. dihydrofolate reductase (RXN0330)
   Dihydrofolate + NADP <=> Folate + NADPH + H  (cytosol)
   Genes: RSP_0389

6. dihydrofolate reductase (RXN0329)
   Folate + 2 NADPH + 2 H => Tetrahydrofolate + 2 NADP  (cytosol)
   Genes: RSP_0389

7. formate--tetrahydrofolate ligase (RXN0322)
   Tetrahydrofolate + Formate + ATP => ADP + Orthophosphate + 10-Formyltetrahydrofolate  (cytosol)
   Genes: RSP_0663

8. formyltetrahydrofolate deformylase (RXN0323)
   10-Formyltetrahydrofolate + H2O <=> Formate + Tetrahydrofolate + H  (cytosol)
   Genes: RSP_0944

9. putative GTP cyclohydrolase (RXN1339)
   Formamidopyrimidinenucleosidetriphosphate + H2O <=> 2,5-Diaminopyrimidinenucleosidetriphosphate + Formate + H  (cytosol)
   Genes: RSP_1852

10. putative GTP cyclohydrolase (RXN1340)
   2,5-Diaminopyrimidinenucleosidetriphosphate <=> 2,5-Diamino-6-(5'-triphosphoryl-3',4'-trihydroxy-2'-oxopentyl)-  (cytosol)
   Genes: RSP_1852

11. putative GTP cyclohydrolase (RXN1341)
   2-Amino-4-hydroxy-6-(erythro-1,2,3-trihydroxypropyl)dihydropteridine + H2O <=> 2,5-Diamino-6-(5'-triphosphoryl-3',4'-trihydroxy-2'-oxopentyl)-  (cytosol)
   Genes: RSP_1852

12. folylpolyglutamate synthetase (RXN0333)
   ATP + Tetrahydrofolate + L-Glutamate <=> ADP + Orthophosphate + Tetrahydrofolyl-[Glu](2) + H  (cytosol)
   Genes: RSP_0930

13. bifunctional 5,10-methylene-tetrahydrofolate dehydrogenase/5,10-methylene-tetrahydrofolate cyclohydrolase (RXN0336)
   5,10-Methenyltetrahydrofolate + H2O <=> 10-Formyltetrahydrofolate + H  (cytosol)
   Genes: RSP_0661

14. hypothetical protein (RXN0335)
   4-Amino-4-deoxychorismate => 4-Aminobenzoate + Pyruvate + H  (cytosol)
   Genes: RSP_0816

15. dihydropteroate synthase (RXN0326)
   2-Amino-4-hydroxy-6-hydroxymethyl-7,8-dihydropteridine + 4-Aminobenzoate <=> Dihydropteroate + H2O  (cytosol)
   Genes: RSP_1862

16. dihydropteroate synthase (RXN0327)
   2-Amino-7,8-dihydro-4-hydroxy-6-(diphosphooxymethyl)pteridine + 4-Aminobenzoate => Dihydropteroate + Diphosphate + H  (cytosol)
   Genes: RSP_1862

17. putative GTP cyclohydrolase (RXN1338)
   GTP + H2O + H <=> Formamidopyrimidinenucleosidetriphosphate  (cytosol)
   Genes: RSP_1852

18. RXN1342
   2-Amino-4-hydroxy-6-(erythro-1,2,3-trihydroxypropyl)dihydropteridine + 3 H2O => 2-Amino-4-hydroxy-6-(D-erythro-1,2,3-trihydroxypropyl)-7,8- + 3 Orthophosphate + 3 H  (cytosol)
   Genes: ?

19. dihydroneopterin aldolase (RXN0324)
   2-Amino-4-hydroxy-6-(D-erythro-1,2,3-trihydroxypropyl)-7,8- <=> Glycolaldehyde + 2-Amino-4-hydroxy-6-hydroxymethyl-7,8-dihydropteridine  (cytosol)
   Genes: RSP_1861

20. 2-amino-4-hydroxy-6-hydroxymethyldihydropteridine pyrophosphokinase (RXN0325)
   ATP + 2-Amino-4-hydroxy-6-hydroxymethyl-7,8-dihydropteridine <=> AMP + 2-Amino-7,8-dihydro-4-hydroxy-6-(diphosphooxymethyl)pteridine  (cytosol)
   Genes: RSP_1668

Genes: RSP_0663, RSP_0944, RSP_1861, RSP_1668, RSP_1862, RSP_0389, RSP_0930, RSP_0817, RSP_0816, RSP_0661, RSP_1852, ?